Caption: Effect of BPA on the translocation of GLUT4 in muscle. The administration of BPA alters the proteins involved in the translocation of GLUT4, resulting in a lower disposition of glucose. BPA alters the insulin-dependent dose translation signaling and therefore alters the translocation of GLUT4 from the cytosol to plasma, making the gastrocnemius muscle an insulin-resistant tissue and consequently generates an elevation of blood glucose and the consequent increase in circulating insulin levels [].
Paper: Putative Involvement of Endocrine Disruptors in the Alzheimer's Disease Via the Insulin-Regulated Aminopeptidase/GLUT4 Pathway. María Jesús Ramírez-Expósito, et al. Curr Neuropharmacol. 2021 Jun 23;19(7):939-956. PMC8686320, F9
Pathway figure: Putative Involvement of Endocrine Disruptors in the Alzheimer's Disease Via the Insulin-Regulated Aminopeptidase/GLUT4 Pathway
